Reaction: 6-aminopenicillanate (MNXM2495) + Carboxylate (MNXM739615) = a penicillin (MNXM96383) + H2O (WATER)
Not balanced or not checked.
Compounds:
- 6-aminopenicillanate (MNXM2495; chebi:57869), C8H12N2O3S, charge 0, SMILES CC1(C)S[C@@H]2[C@H]([NH3+])C(=O)N2[C@H]1C(=O)[O-]
- Carboxylate (MNXM739615; keggC:C00060), CO2*, charge -1, SMILES [*]C(=O)[O-]
- a penicillin (MNXM96383; chebi:51356), C9H10N2O4S*, charge -1, SMILES [*]C(=O)N[C@@H]1C(=O)N2[C@@H]1SC(C)(C)[C@@H]2C(=O)[O-]
- H2O (WATER; mnx:WATER), H2O, charge 0, SMILES [H]O[H]

The same reaction in each source database:
- KEGG: Penicillin + H2O <=> Carboxylate + 6-Aminopenicillanate

Names: penicillin amidohydrolase; penicillin amidase
EC numbers: 3.5.1.11 (penicillin amidase)
Source identifiers: KEGG R02170
MetaNetX MNXR147540
